Pathway figure: Functional connections brought by the active clusters between T2D and obesity
Paper: Network-Based Association Study of Obesity and Type 2 Diabetes with Gene Expression Profiles. Siyi Zhang, et al. Biomed Res Int. 2015;2015:619730. PMC4530213, F5
Automatic matches of the figure's words to Homo sapiens gene names (unchecked): PIK3R3, SOCS1, PRKCA, EGFR, EPOR, CSF2RA, PTPN11, CRKL, JAK3, PTK2, CBL, PRLR, IRS2, TYK2, GRB2, CHUK, FRS2, LEPR, NTRK3, PRKCZ, YWHAB, SMAD4, LIFR, CNTFR, MAPK3, IL6, INSR, FOS, TCF7, JUN, UBE2I, TCF7L2

Caption: Functional connections brought by the active clusters between T2D and obesity. (a) The connecting pathways in the obesity (orange ellipse) and T2D (blue ellipse) cluster 1. The enriched pathways of the immune response, signaling, and disease-related groups were highlighted by the colored triangles (blue, red, and grass green). (b) The graph of T2D cluster 1 and obesity cluster 1. The genes involved in insulin signaling pathway were highlighted in green.
